RGS13 (Homo sapiens): relations recorded in PhosphoSitePlus

RGS13 has its phosphorylation controlled by PRKACA [PMID 20974683].